Organism: Synechocystis sp. (strain ATCC 27184 / PCC 6803 / Kazusa)

Sub-pathway: protein N(6)-(lipoyl)lysine from octanoyl-[acyl-carrier-protein]
Step 1 of 2: Octanoyltransferase, gene lipB (slr0994), UniProt P74519, EC 2.3.1.181
  octanoyl-[ACP] + L-lysyl-[protein] = N(6)-octanoyl-L-lysyl-[protein] + holo-[ACP] + H(+) [RHEA:17665]
  Location: Cytoplasm
  Evidence for the pathway: by sequence model
Step 2 of 2: Lipoyl synthase 1, gene lipA1 (slr1598), UniProt P72980, EC 2.8.1.8
  [[Fe-S] cluster scaffold protein carrying a second [4Fe-4S](2+) cluster] + N(6)-octanoyl-L-lysyl-[protein] + 2 oxidized [2Fe-2S]-[ferredoxin] + 2 S-adenosyl-L-methionine + 4 H(+) = [[Fe-S] cluster scaffold protein] + N(6)-[(R)-dihydrolipoyl]-L-lysyl-[protein] + 4 Fe(3+) + 2 hydrogen sulfide + 2 5'-deoxyadenosine + 2 L-methionine + 2 reduced [2Fe-2S]-[ferredoxin] [RHEA:16585]
  Cofactors: [4Fe-4S] cluster
  Location: Cytoplasm
  Evidence for the pathway: by sequence model
Step 2 of 2: Lipoyl synthase 2, gene lipA2 (sll0868), UniProt P73572, EC 2.8.1.8
  [[Fe-S] cluster scaffold protein carrying a second [4Fe-4S](2+) cluster] + N(6)-octanoyl-L-lysyl-[protein] + 2 oxidized [2Fe-2S]-[ferredoxin] + 2 S-adenosyl-L-methionine + 4 H(+) = [[Fe-S] cluster scaffold protein] + N(6)-[(R)-dihydrolipoyl]-L-lysyl-[protein] + 4 Fe(3+) + 2 hydrogen sulfide + 2 5'-deoxyadenosine + 2 L-methionine + 2 reduced [2Fe-2S]-[ferredoxin] [RHEA:16585]
  Cofactors: [4Fe-4S] cluster
  Location: Cytoplasm
  Evidence for the pathway: by sequence model

Pathway: protein lipoylation via endogenous pathway (protein modification) in Synechocystis sp. (strain ATCC 27184 / PCC 6803 / Kazusa).
